MNXR200086: reaction in the MetaNetX namespace

Reaction: 16,17-epoxy-(4Z,7Z,10Z,13Z,19Z)-docosapentaenoate (MNXM33495) + an oxidized flavin (MNXM729100) + H2O (WATER) = (4Z,7Z,10Z,13Z,16Z,19Z)-docosahexaenoate (MNXM7161) + a reduced flavin (MNXM728238) + O2 (MNXM735438)
Not balanced or not checked.
Compounds:
- 16,17-epoxy-(4Z,7Z,10Z,13Z,19Z)-docosapentaenoate (MNXM33495; chebi:133932), C22H31O3, charge -1, SMILES CC/C=C\CC1OC1C/C=C\C/C=C\C/C=C\C/C=C\CCC(=O)[O-]
- an oxidized flavin (MNXM729100; chebi:60531), C12H8N4O2*, charge -1, SMILES [*]N1C2=CC(C)=C(C)C=C2N=C2C(=O)[N-]C(=O)N=C21
- H2O (WATER; mnx:WATER), H2O, charge 0, SMILES [H]O[H]
- (4Z,7Z,10Z,13Z,16Z,19Z)-docosahexaenoate (MNXM7161; chebi:77016), C22H31O2, charge -1, SMILES CC/C=C\C/C=C\C/C=C\C/C=C\C/C=C\C/C=C\CCC(=O)[O-]
- a reduced flavin (MNXM728238; chebi:62787), C12H11N4O2*, charge 0, SMILES [*]N1C2=CC(C)=C(C)C=C2NC2=C1NC(=O)NC2=O
- O2 (MNXM735438; chebi:15379), O2, charge 0, SMILES O=O
EC numbers: 1.14.14

The same reaction in each source database:
- MetaCyc RXN-23498: (4Z,7Z,10Z,13Z,16Z,19Z)-docosahexaenoate + a reduced [NADPH-hemoprotein reductase] + dioxygen => 16(17)-EpDPE + an oxidized [NADPH-hemoprotein reductase] + H2O
